MNXR180096: TR_met458_c_r

Reaction: 2-methyl-cis-aconitate (MNXM1792) [side 1] = 2-methyl-cis-aconitate (MNXM1792) [side 2]
Mass and charge balanced. Transport between compartments.
Compounds:
- 2-methyl-cis-aconitate (MNXM1792; chebi:57872), C7H5O6, charge -3, SMILES C/C(C(=O)[O-])=C(\CC(=O)[O-])C(=O)[O-]

The same reaction in each source database:
- ModelSEED rxn32077 (TR_met458_c_r): cis-2-Methylaconitate [inside] = cis-2-Methylaconitate [outside]
